Candidate Homo sapiens genes, from OCR of the figure and alias matching: PIK3CA, MTOR, ARID1A, AKT1, TP53, ACIN1, UBC, CDK1, BIRC6, CCNB2, CEP250

Caption: The protein–protein interaction pathways are illustrated. Proteins identified in this study are marked by arrows. The SF-CSNPs can turn on the ubiquitin pathway, which is responsible for the proliferation and is required for survival of the majority of cells.
Paper: Activation of the Ubiquitin Proteasome Pathway by Silk Fibroin Modified Chitosan Nanoparticles in Hepatic Cancer Cells. Ming-Hui Yang, et al. Int J Mol Sci. 2015 Jan;16(1):1657-1676. PMC4307326, F4
Pathway figure: Protein–protein interaction pathways are illustrated
